Organism: Mus musculus
Source: CORUM
Cell line: COS cells
Purification: anti tag coimmunoprecipitation
Reference: PMID 11101851

Subunits (3):
- Maml1 (mastermind like transcriptional coactivator 1): Mastermind-like protein 1
- Rbpj (recombination signal binding protein for immunoglobulin kappa J region): Recombining binding protein suppressor of hairless
- Notch4 (notch 4): Neurogenic locus notch homolog protein 4

Complex: MAML1-RBP-Jkappa-Notch4 complex
MAML1 binds to the ankyrin repeat domain of all four mammalian NOTCH receptors, forms a DNA-binding complex with intracellular domain of Notch and RBP-Jkappa, and amplifies NOTCH-induced transcription of HES1.
Functions: positive regulation of transcription, DNA-templated; DNA binding; Notch signaling pathway; nucleus
